12(S)-HPETE (cpd03554) in ModelSEED biochemistry

formula C20H31O4, charge -1, mass 335.0; SMILES CCCCC/C=C\C[C@@H](/C=C/C=C\C/C=C\CCCC(=O)[O-])OO; InChIKey ZIOZYRSDNLNNNJ-LQWMCKPYSA-M

Synonyms: (12S)-HpETE; (12S)-HPETE; (12S)-hydroperoxy-(5Z,8Z,10E,14Z)-eicosatetraenoate; (5Z,8Z,10E,12S,14Z)-12-hydroperoxyicosa-5,8,10,14-tetraenoate; (5Z,8Z,10E,14Z)-(12S)-12-Hydroperoxyicosa-5,8,10,14-tetraenoate; (5Z,8Z,10E,14Z)-(12S)-12-Hydroperoxyicosa-5,8,10,14-tetraenoic acid; (5Z,8Z,10E,14Z)-(12S)-12-hydroperoxyicosa-5,8,10,14-tetraenoate; 12(S)-HPETE anion

KEGG C05965; MetaCyc 5Z8Z10E14Z-12S-12-HYDROPEROXYICOS; ChEBI 57444

Formed in:
- O2 + Arachidonate => 12(S)-HPETE (rxn01167, EC 1.13.11.31)
- H2O + 12(S)-HETE => 2 GSH + 12(S)-HPETE (rxn59144)
Consumed in:
- 12(S)-HPETE <=> Hepoxilin A3 (rxn04845, EC 5.4.4.-)
- 12(S)-HPETE <=> Hepoxilin B3 (rxn04846, EC 5.4.4.-)
- 12(S)-HPETE <=> (5Z,9E,14Z)-(11S,12S)-11,12-Epoxy-8-hydroxyeicosa-5,9,14-trienoic acid (rxn39786, EC 5.4.4.7)
- 12(S)-HPETE => H2O + 12-KETE (rxn46147)
- 12(S)-HPETE => (5Z,8Z,14Z)-(10R,11S,12S)-10-hydroxy-11,12-epoxyicosa-5,8,14-trienoate (rxn47482)
- 12(S)-HPETE <=> (8S)-hydroxy-(11S,12S)-epoxy-(5Z,9E,14Z)-eicosatrienoate (rxn52914)
- 2 GSH + 12(S)-HPETE => H2O + Oxidized glutathione + 12(S)-HETE (rxn53006)